MNXR158884: HMR 9605

Reaction: PMF [side 1] + L-alanine [side 2] + Na(+) [side 2] = PMF [side 2] + L-alanine [side 1] + Na(+) [side 1]
Mass and charge balanced. Transport between compartments.
Compounds:
- PMF (MNXM01; mnx:PMF), H, charge 1, SMILES [H+]
- L-alanine (MNXM1105732; chebi:57972), C3H7NO2, charge 0, SMILES C[C@H]([NH3+])C(=O)[O-]
- Na(+) (MNXM27; chebi:29101), Na, charge 1, SMILES [Na+]

The same reaction in each source database:
- BiGG HMR_9605 (HMR 9605): L-Alanine [cytosol] + Sodium [cytosol] + H+ [extracellular] = H+ [cytosol] + L-Alanine [extracellular] + Sodium [extracellular]
- Rhea 71163: L-alanine(out) + Na(+)(out) + H(+)(in) = L-alanine(in) + Na(+)(in) + H(+)(out)
- VMH HMR_9605: h [cytosol] + Sodium [extracellular] + L-alanine [extracellular] => h [extracellular] + Sodium [cytosol] + L-alanine [cytosol]
